Bromfenac Action Pathway (SMP0000102, PW000259)

Organism: Homo sapiens
Category: Metabolite Pathway / Drug Action

Description:
Bromfenac (also named Prolensa, Bromday or Xibrom) is a nonsteroidal anti-inflammatory drug (NSAID). It can be used to reduce ocular inflammation and pain after cataract surgery. Bromfenac is also a type of ophthalmic anti-inflammatory medicines. Bromfenac can block prostaglandin synthesis by the action of inhibition of prostaglandin G/H synthase 1 and 2. Prostaglandin G/H synthase 1 and 2 catalyze the arachidonic acid to prostaglandin G2, and also catalyze prostaglandin G2 to prostaglandin H2 in the metabolism pathway. Decreased prostaglandin synthesis in many animal model's cell is caused by presence of bromfenac.

Reactions:
1. PC(14:0/20:4(5Z,8Z,11Z,14Z)) + Water <=> LysoPC(14:0/0:0) + Arachidonic acid; catalyst: Cytosolic phospholipase A2 beta (PLA2G4B); EC 3.1.1.4; in Cytoplasm
2. Arachidonic acid + Oxygen + NADPH => Water + NADP + 20-Hydroxyeicosatetraenoic acid; catalyst: Leukotriene-B(4) omega-hydroxylase 2 (CYP4F3); in Endoplasmic Reticulum
3. Oxygen + Arachidonic acid => 12(S)-HPETE; catalyst: Arachidonate 12-lipoxygenase, 12S-type (ALOX12); in Cytoplasm
4. 12(S)-HPETE => 12(S)-HETE; spontaneous; in Endoplasmic Reticulum
5. 12(S)-HPETE => 12-KETE; spontaneous; in Endoplasmic Reticulum
6. Oxygen + Arachidonic acid => 15(S)-HPETE; catalyst: Arachidonate 15-lipoxygenase (ALOX15); in Cytoplasm
7. 15(S)-HPETE => 5,6-Epoxytetraene; spontaneous; in Endoplasmic Reticulum
8. 5,6-Epoxytetraene => Leukotriene A4; spontaneous; in Endoplasmic Reticulum
9. Water + Leukotriene A4 => Leukotriene B4; catalyst: Leukotriene A-4 hydrolase (LTA4H); EC 3.3.2.6; in Cytoplasm
10. Oxygen + NADPH + Leukotriene B4 => Water + 20-Hydroxy-leukotriene B4 + NADP; catalyst: Leukotriene-B(4) omega-hydroxylase 1 (CYP4F2); in Endoplasmic Reticulum Membrane
11. 20-Hydroxy-leukotriene B4 => 20-Carboxy-leukotriene B4; spontaneous; in Endoplasmic Reticulum
12. Leukotriene B4 => 12-Keto-leukotriene B4; spontaneous; in Endoplasmic Reticulum Membrane
13. Leukotriene A4 + Glutathione => Leukotriene C4; catalyst: Leukotriene C4 synthase (LTC4S); EC 4.4.1.20; in Endoplasmic Reticulum Membrane
14. Water + Leukotriene C4 => Leukotriene D4 + L-Glutamic acid; catalyst: Gamma-glutamyltranspeptidase 1 (GGT1); in Cytoplasm
15. 15(S)-HPETE + 2 Glutathione => Water + Oxidized glutathione + 15(S)-HETE; catalyst: Glutathione peroxidase 1 (GPX1); EC 1.11.1.9; in Cytoplasm
16. 15(S)-HPETE + Oxygen => Water + 15H-11,12-EETA; catalyst: Cytochrome P450 2C8 (CYP2C8); EC 1.14.14.1; in Endoplasmic Reticulum Membrane
17. Oxygen + 15H-11,12-EETA => Water + 11,12,15-THETA; catalyst: Cytochrome P450 2C8 (CYP2C8); EC 1.14.14.1; in Endoplasmic Reticulum Membrane
18. 15(S)-HPETE + Oxygen => Water + 11H-14,15-EETA; catalyst: Cytochrome P450 2C8 (CYP2C8); EC 1.14.14.1; in Endoplasmic Reticulum Membrane
19. Oxygen + 11H-14,15-EETA => Water + 11,14,15-THETA; catalyst: Cytochrome P450 2C8 (CYP2C8); EC 1.14.14.1; in Endoplasmic Reticulum Membrane
20. Oxygen + Arachidonic acid => 8(S)-HPETE; catalyst: Arachidonate 15-lipoxygenase B (ALOX15B); in Cytoplasm
21. 8(S)-HPETE => 8-HETE; spontaneous; in Endoplasmic Reticulum
22. Arachidonic acid + Oxygen => Water + 20-Hydroxyeicosatetraenoic acid; catalyst: Cytochrome P450 4F8 (CYP4F8) in Endoplasmic Reticulum, Cytochrome P450 2U1 (CYP2U1), Cytochrome P450 4A11 (CYP4A11); EC 1.14.15.3; in Endoplasmic Reticulum Membrane
23. Arachidonic acid => 8-Isoprostane; spontaneous; in Endoplasmic Reticulum
24. 8-Isoprostane => 2,3-Dinor-8iso prostaglandin F1α; spontaneous; in Endoplasmic Reticulum
25. 8-Isoprostane => 2,3-Dinor-8iso prostaglandin F2α; spontaneous; in Endoplasmic Reticulum
26. Oxygen + Arachidonic acid => Water + 5,6-Epoxy-8,11,14-eicosatrienoic acid; catalyst: Cytochrome P450 2B6 (CYP2B6); EC 1.14.13.-; in Endoplasmic Reticulum Membrane
27. Water + 5,6-Epoxy-8,11,14-eicosatrienoic acid => 5,6-DHET; catalyst: Epoxide hydratase 2 (EPHX2); in Cytoplasm
28. Oxygen + Arachidonic acid => Water + 8,9-Epoxyeicosatrienoic acid; catalyst: Cytochrome P450 2B6 (CYP2B6); EC 1.14.13.-; in Endoplasmic Reticulum Membrane
29. Water + 8,9-Epoxyeicosatrienoic acid => 8,9-DiHETrE; catalyst: Epoxide hydratase 2 (EPHX2); in Cytoplasm
30. Oxygen + Arachidonic acid => Water + 5-HPETE; catalyst: Arachidonate 5-lipoxygenase (ALOX5); EC 1.13.11.34; in Cytoplasm
31. 5-HPETE + 2 Glutathione => 5-HETE + Water + Oxidized glutathione; catalyst: Glutathione peroxidase 1 (GPX1); EC 1.11.1.9; in Cytoplasm
32. 5-HETE => 5-KETE; spontaneous; in Endoplasmic Reticulum
33. Oxygen + 5-HPETE => Water + Leukotriene A4; catalyst: Arachidonate 5-lipoxygenase (ALOX5); EC 1.13.11.34; in Cytoplasm
34. Oxygen + Arachidonic acid => 19(S)-HETE + Water; catalyst: Cytochrome P450 2U1 (CYP2U1), Cytochrome P450 2J2 (CYP2J2), Cytochrome P450 2E1 (CYP2E1); in Endoplasmic Reticulum Membrane
35. Oxygen + Arachidonic acid => 12(R)-HPETE; catalyst: Arachidonate 12-lipoxygenase, 12R-type (ALOX12B); EC 1.13.11.-; in Endoplasmic Reticulum Membrane
36. 12(R)-HPETE => 12(R)-HETE; spontaneous; in Endoplasmic Reticulum
37. Oxygen + Arachidonic acid => Water + 11,12-Epoxyeicosatrienoic acid; catalyst: Cytochrome P450 2B6 (CYP2B6); EC 1.14.13.-; in Endoplasmic Reticulum Membrane
38. 11,12-Epoxyeicosatrienoic acid + Water => 11,12-DiHETrE; catalyst: Epoxide hydratase 2 (EPHX2); in Cytoplasm
39. Oxygen + Arachidonic acid => Water + 16(R)-HETE; catalyst: Cytochrome P450 2C8 (CYP2C8); EC 1.14.14.1; in Endoplasmic Reticulum Membrane
40. Oxygen + Arachidonic acid => Water + 14,15-Epoxy-5,8,11-eicosatrienoic acid; catalyst: Cytochrome P450 2B6 (CYP2B6); EC 1.14.13.-; in Endoplasmic Reticulum Membrane
41. 14,15-Epoxy-5,8,11-eicosatrienoic acid + Water => 14,15-DiHETrE; catalyst: Epoxide hydratase 2 (EPHX2); in Cytoplasm
42. 2 Oxygen + Arachidonic acid => Prostaglandin G2; catalyst: Prostaglandin G/H synthase 2 (PTGS2), Prostaglandin G/H synthase 1 (PTGS1); EC 1.14.99.1; in Endoplasmic Reticulum Membrane
43. Prostaglandin G2 => Water + Prostaglandin H2; catalyst: Prostaglandin G/H synthase 2 (PTGS2), Prostaglandin G/H synthase 1 (PTGS1); EC 1.14.99.1; in Endoplasmic Reticulum Membrane
44. Prostaglandin H2 => Thromboxane A2; catalyst: Thromboxane-A synthase (TBXAS1); EC 5.3.99.5; in Endoplasmic Reticulum Membrane
45. Thromboxane A2 => Thromboxane B2; spontaneous; in Endoplasmic Reticulum
46. Thromboxane B2 => 11-Dehydro-thromboxane B2; spontaneous; in Endoplasmic Reticulum
47. Prostaglandin H2 => Prostaglandin I2; catalyst: Prostacyclin synthase (PTGIS); EC 5.3.99.4; in Endoplasmic Reticulum Membrane
48. Prostaglandin I2 => 6-Keto-prostaglandin F1a; spontaneous; in Endoplasmic Reticulum
49. 6-Keto-prostaglandin F1a => 6-Ketoprostaglandin E1; spontaneous; in Endoplasmic Reticulum
50. Prostaglandin H2 => Prostaglandin E2; catalyst: Prostaglandin E synthase (PTGES); EC 5.3.99.3; in Endoplasmic Reticulum Membrane
51. Prostaglandin E2 + NADPH => Prostaglandin F2a + NADP; catalyst: Carbonyl reductase [NADPH] 1 (CBR1); in Cytoplasm
52. Prostaglandin E2 => Prostaglandin A2; spontaneous; in Endoplasmic Reticulum
53. Prostaglandin A2 => Prostaglandin-c2; spontaneous; in Endoplasmic Reticulum
54. Prostaglandin-c2 => Prostaglandin B2; spontaneous; in Endoplasmic Reticulum
55. Prostaglandin H2 => Prostaglandin D2; catalyst: Prostaglandin-H2 D-isomerase (PTGDS); EC 5.3.99.2; in Cytoplasm
56. Prostaglandin D2 => Prostaglandin J2; spontaneous; in Endoplasmic Reticulum
57. Prostaglandin J2 => δ-12-Prostaglandin J2; spontaneous; in Endoplasmic Reticulum
58. δ-12-Prostaglandin J2 => 15-Deoxy-d-12,14-PGJ2; spontaneous; in Endoplasmic Reticulum
59. Prostaglandin D2 + NADPH => 11-Epi-PGF2a + NADP; catalyst: Aldo-keto reductase family 1 member C3 (AKR1C3); in Cytoplasm
60. Prostaglandin H2 => Prostaglandin F2a; catalyst: Prostamide/prostaglandin F synthase (PRXL2B); EC 1.11.1.20; in Cytoplasm

Regulation:
Inhibition (-): Prostaglandin G/H synthase 2 (PTGS2) [Endoplasmic Reticulum]; Bromfenac inhibition of Prostaglandin G/H synthase 2; Bromfenac [Endoplasmic Reticulum]
Inhibition (-): Bromfenac inhibition of Prostaglandin G/H synthase 1; Bromfenac [Endoplasmic Reticulum]; Prostaglandin G/H synthase 1 (PTGS1) [Endoplasmic Reticulum]

Linked pathways:
Bromfenac inhibition of Prostaglandin G/H synthase 1; Bromfenac inhibition of Prostaglandin G/H synthase 2

Proteins:
Cytochrome P450 4A11 (CYP4A11, Q02928); Aldo-keto reductase family 1 member C3 (AKR1C3, P42330); Leukotriene C4 synthase (LTC4S, Q16873); Glutathione peroxidase 1 (GPX1, P07203); Cytochrome P450 2U1 (CYP2U1, Q7Z449); Cytochrome P450 2E1 (CYP2E1, P05181); Cytochrome P450 2B6 (CYP2B6, P20813); Cytochrome P450 4F8 (CYP4F8, P98187); Cytochrome P450 2J2 (CYP2J2, P51589); Cytochrome P450 2C8 (CYP2C8, P10632); Prostaglandin-H2 D-isomerase (PTGDS, P41222); Thromboxane-A synthase (TBXAS1, P24557); Prostaglandin E synthase (PTGES, O14684); Carbonyl reductase [NADPH] 1 (CBR1, P16152); Cytosolic phospholipase A2 beta (PLA2G4B, P0C869); Prostacyclin synthase (PTGIS, Q16647); Bifunctional epoxide hydrolase 2 (EPHX2, P34913); Gamma-glutamyltranspeptidase 1 (GGT1, P19440); Leukotriene-B(4) omega-hydroxylase 2 (CYP4F3, Q08477); Leukotriene-B(4) omega-hydroxylase 1 (CYP4F2, P78329); Leukotriene A-4 hydrolase (LTA4H, P09960); Prostamide/prostaglandin F synthase (PRXL2B, Q8TBF2); Arachidonate 15-lipoxygenase (ALOX15, P16050); Arachidonate 12-lipoxygenase, 12S-type (ALOX12, P18054); Arachidonate 15-lipoxygenase B (ALOX15B, O15296); Prostaglandin G/H synthase 1 (PTGS1, P23219); Prostaglandin G/H synthase 2 (PTGS2, P35354); Arachidonate 5-lipoxygenase (ALOX5, P09917); Arachidonate 12-lipoxygenase, 12R-type (ALOX12B, O75342)

Metabolites:
11,12,15-THETA; 11,12-DiHETrE; 11,12-Epoxyeicosatrienoic acid; 11,14,15-THETA; 11-Dehydro-thromboxane B2; 11-Epi-PGF2a; 11H-14,15-EETA; 12(R)-HETE; 12(R)-HPETE; 12(S)-HETE; 12(S)-HPETE; 12-KETE; 12-Keto-leukotriene B4; 14,15-DiHETrE; 14,15-Epoxy-5,8,11-eicosatrienoic acid; 15(S)-HETE; 15(S)-HPETE; 15-Deoxy-d-12,14-PGJ2; 15H-11,12-EETA; 16(R)-HETE; 19(S)-HETE; 2,3-Dinor-8iso prostaglandin F1α; 2,3-Dinor-8iso prostaglandin F2α; 20-Carboxy-leukotriene B4; 20-Hydroxy-leukotriene B4; 20-Hydroxyeicosatetraenoic acid; 5,6-DHET; 5,6-Epoxy-8,11,14-eicosatrienoic acid; 5,6-Epoxytetraene; 5-HETE; 5-HPETE; 5-KETE; 6-Keto-prostaglandin F1a; 6-Ketoprostaglandin E1; 8(S)-HPETE; 8,9-DiHETrE; 8,9-Epoxyeicosatrienoic acid; 8-HETE; 8-Isoprostane; Arachidonic acid; Bromfenac; Glutathione; L-Glutamic acid; Leukotriene A4; Leukotriene B4; Leukotriene C4; Leukotriene D4; LysoPC(14:0/0:0); NADP; NADPH; Oxidized glutathione; Oxygen; PC(14:0/20:4(5Z,8Z,11Z,14Z)); Prostaglandin A2; Prostaglandin B2; Prostaglandin D2; Prostaglandin E2; Prostaglandin F2a; Prostaglandin G2; Prostaglandin H2; Prostaglandin I2; Prostaglandin J2; Prostaglandin-c2; Thromboxane A2; Thromboxane B2; Water; δ-12-Prostaglandin J2

References:
PMID 2512924, PMID 1907252, PMID 1734857, PMID 8181472, PMID 8473346, PMID 1380156, PMID 10492403, PMID 10860554, PMID 10833273, PMID 3654641, PMID 2821541, PMID 7628486, PMID 8052639, PMID 7937884, PMID 8626689, PMID 2904146, PMID 2907498, PMID 2563599, PMID 10220143, PMID 12496980, PMID 3658677, PMID 8185632